MNXR199122: taxusin,[reduced NADPH---hemoprotein reductase]:oxygen 2-oxidoreductase

Reaction: taxusin + [Reduced NADPH---hemoprotein reductase] + O2 = [Oxidized NADPH---hemoprotein reductase] + 2alpha-hydroxytaxusin + H2O
Not balanced or not checked.
EC numbers: 1.14.14.183 (taxoid 2alpha-hydroxylase)

The same reaction in each source database:
- KEGG R13019 (taxusin,[reduced NADPH---hemoprotein reductase]:oxygen 2-oxidoreductase): Taxusin + [Reduced NADPH---hemoprotein reductase] + Oxygen <=> 2alpha-Hydroxytaxusin + [Oxidized NADPH---hemoprotein reductase] + H2O
